One subsystem of iCN900, a genome-scale metabolic model of Clostridioides difficile 630: 21 reactions and 21 genes.

1. Gluconokinase, EC 2.7.1.12
   ATP + D-Gluconate -> 6-Phospho-D-gluconate + ADP + H+  (cytosol)

2. Phosphogluconate dehydrogenase, EC 1.1.1.44, 1.1.1.351
   6-Phospho-D-gluconate + NADP+ -> CO2 + NADPH + D-Ribulose 5-phosphate  (cytosol)
   Genes: garR [CD630_28130]

3. Ribulose 5-phosphate 3-epimerase, EC 5.1.3.1
   D-Ribulose 5-phosphate -> D-Xylulose 5-phosphate  (cytosol)
   Genes: rpe [CD630_23190] or CD630_31090 or rpe1 [CD630_25750]

4. Transketolase, EC 2.2.1.1
   D-Erythrose 4-phosphate + D-Xylulose 5-phosphate -> D-Fructose 6-phosphate + Glyceraldehyde 3-phosphate  (cytosol)
   Genes: tkt' [CD630_23210] or tkt1 [CD630_23220] or tkt3 [CD630_34600] or tkt2 [CD630_34590]

5. Phosphoketolase (xylulose-5-phosphate utilizing)
   Phosphate + D-Xylulose 5-phosphate -> Acetyl phosphate + Glyceraldehyde 3-phosphate + H2O  (cytosol)

6. Phosphotransacetylase, EC 2.3.1.8
   Acetyl-CoA + Phosphate <-> Acetyl phosphate + CoA  (cytosol)

7. Transketolase, EC 2.2.1.1
   Alpha-D-Ribose 5-phosphate + D-Xylulose 5-phosphate -> Glyceraldehyde 3-phosphate + Sedoheptulose 7-phosphate  (cytosol)
   Genes: tkt1 [CD630_23220] or CD630_23220_P or tkt3 [CD630_34600] or tkt2 [CD630_34590]

8. Ribose-5-phosphate isomerase, EC 5.3.1.6
   D-Ribulose 5-phosphate -> Alpha-D-Ribose 5-phosphate  (cytosol)
   Genes: rpiB1 [CD630_23200] and rpiB2 [CD630_34800]

9. Phosphoribosylpyrophosphate synthetase, EC 2.7.6.1
   ATP + Alpha-D-Ribose 5-phosphate <-> AMP + H+ + 5-Phospho-alpha-D-ribose 1-diphosphate  (cytosol)
   Genes: prs [CD630_35140]

10. 6-phosphogluconate dehydratase, EC 4.2.1.12
   6-Phospho-D-gluconate -> 2-Dehydro-3-deoxy-D-gluconate 6-phosphate + H2O  (cytosol)
   Genes: ilvD [CD630_20140]

11. 2-dehydro-3-deoxy-phosphogluconate aldolase, EC 4.1.2.14, 4.1.2.55
   2-Dehydro-3-deoxy-D-gluconate 6-phosphate -> Glyceraldehyde 3-phosphate + Pyruvate  (cytosol)
   Genes: CD630_36260

12. Phosphopentomutase, EC 5.4.2.7, 5.4.2.2
   Alpha-D-Ribose 1-phosphate -> Alpha-D-Ribose 5-phosphate  (cytosol)
   Genes: drm [CD630_12230]

13. 2-dehydro-3-deoxygluconokinase, EC 2.7.1.45, 2.7.1.178
   2-Dehydro-3-deoxy-D-gluconate + ATP -> 2-Dehydro-3-deoxy-D-gluconate 6-phosphate + ADP + H+  (cytosol)
   Genes: CD630_36400

14. Sedoheptulose-bisphosphatase, EC 3.1.3.11, 3.1.3.37
   H2O + Sedoheptulose 1,7-bisphosphate -> Phosphate + Sedoheptulose 7-phosphate  (cytosol)
   Genes: fbp [CD630_11910]

15. Glycerate kinase, EC 2.7.1.31, 2.7.1.165
   ATP + (R)-Glycerate -> D-Glycerate 2-phosphate + ADP + H+  (cytosol)
   Genes: garK [CD630_30840]

16. Deoxyribokinase, EC 2.7.1.15
   ATP + Deoxyribose <-> 2-Deoxy-D-ribose 5-phosphate + ADP + H+  (cytosol)
   Genes: rbsK [CD630_02990]

17. Deoxyribose-phosphate aldolase, EC 4.1.2.4
   2-Deoxy-D-ribose 5-phosphate -> Acetaldehyde + Glyceraldehyde 3-phosphate  (cytosol)
   Genes: deoC [CD630_15020]

18. 6-phosphogluconolactonase, EC 3.1.1.31
   6-phospho-D-glucono-1,5-lactone + H2O -> 6-Phospho-D-gluconate + H+  (cytosol)
   Genes: nagB [CD630_10110]

19. Ribokinase, EC 2.7.1.15
   ATP + D-Ribose -> ADP + H+ + Alpha-D-Ribose 5-phosphate  (cytosol)
   Genes: rbsK [CD630_02990]

20. PPM2_2
   2-deoxy-alpha-D-ribose 1-phosphate -> 2-Deoxy-D-ribose 5-phosphate + 2 H+  (cytosol)
   Genes: drm [CD630_12230]

21. DGUO
   D-Glucose + Ubiquinol-8 -> D-glucono-1,5-lactone + 4 H+ + Ubiquinone-8  (cytosol)

Subsystem: Pentose phosphate pathway